SynGO synapse annotation of SLITRK3
Organism: Homo sapiens
Type: Gene Ontology causal activity model
Rationale: Slitrks interact with PTPRS. Knock-down of PTPRS reduces excitatory synapse formation. 19/2/2018 Pim - SLITRK3 is a known postsynaptic protein (see ticket #?????). It is shown to mediate cell-cell adhesion with PTPRS and PTPRD in a cell-adhesion assay (Fig.4A+B). SLITRK3 expressed in HEKcells is able to induce clustering of GABA ergic presynaptic (Synapsin1, VGLUT1, GAD67) but not postsynaptic (PSD-95) markers (Fig.4C+D).. Experimental description: Methods Artificial synapse-formation assays, cell-adhesion assays, and cell surface labeling assays were performed with HEK293T cells as previously described (22, 30). (ref.) Primary rat hippocampal neurons were cultured from E18 embryos. Overexpressed proteins: - "pCDNA1-Slitrk3 encodes full-length mouse Slitrk3" - "pGW1-Slitrk3 encodes full-length human Slitrk3" - "pCMV5-Slitrk4 encodes full-length human Slitrk4" - "pCMV5-Slitrk5 encodes full-length Slitrk5" (species not mentioned) - "pCMV5-Slitrk1-monomeric Venus (mVenus) encodes full-length human Slitrk1" - "pCMV5-Slitrk2-mVenus encodes full-length human Slitrk2" - human PTP-δ-Ecto (NM_002839, aa 21-1174) (traced back to PMID:20139422) - human PTP-σ-Ecto (NM_130854, aa 30-1167) (traced back to PMID:20139422) - Selected human species based on the overexpressed PTPRS in the cell-aggregation assay.
Gene products: SLITRK3

Annotated activities:
1. activity of SLITRK3 [PMID 23345436]
   part of: synaptic membrane adhesion (occurs in hippocampal formation) [PMID 23345436]